LINC00662 (Homo sapiens): relations recorded in Comparative Toxicogenomics Database
This database curates links between chemicals and genes. Its gene-to-gene pairs are inferred by rule, often only because both genes are linked to the same chemical, so the cited papers may not show a direct effect.

LINC00662 has its expression controlled by NOG [PMID 27188386].
LINC00662 is affected by N-methyl-4-phenylpyridinium [PMID 24810058]; acrylamide [PMID 32763439]; cadmium dichloride [PMID 26472689]; dorsomorphin [PMID 27188386]; doxorubicin [PMID 29803840]; methylmercury chloride [PMID 28001369]; methylparaben [PMID 31745603]; prothioconazole [PMID 35048155]; sodium arsenite [PMID 34032870]; sunitinib [PMID 31533062]; valproic acid [PMID 26272509, 27188386, 28001369].